# TNFRSF10D
Organism: Homo sapiens
Protein name: Tumor necrosis factor receptor superfamily member 10D

Receptors in cell-cell communication lists:
- TNFSF10 (Tumor necrosis factor ligand superfamily member 10): listed by HPMR (via LIANA); most lists have ligand and receptor the other way round